Activation, Pregnane-X receptor, NR1I2 leads to increased plasma low-density lipoprotein (LDL) cholesterol via increased PCSK9 protein expression
Adverse outcome pathway 548, AOP-Wiki. Short name: Activation, Pregnane-X receptor leads to increased plasma LDL cholesterol via PCSK9

Abstract:
Pregnane X receptor (PXR) is a nuclear receptor that, once activated, binds to Retinoid X receptor (RXR), resulting in regulation of target genes, with an important role in maintenance of lipid homeostasis by affecting rates of glucose synthesis, cholesterol synthesis, lipid synthesis, and lipid uptake (Lv et al. 2022). Increased Pregnane X Receptor (PXR) activation results in decreased insulin-induced gene 1 (INSIG1) protein activity, suggested through destabilization of the INSIG1 protein (Karpale et al. 2021; Itkonen et al. 2023), resulting in decreased lipid uptake.
Insulin-induced gene 1 (INSIG1) is a transmembrane protein in the endoplasmic reticulum membrane (Ouyang et al. 2020). INSIG1 has an important role in lipid uptake regulation. At low cholesterol levels, INSIG1 has lower binding affinity for SREBP cleavage-activating protein (SCAP), allowing free SCAP to bind to Coat Protein Complex II (COPII; Ouyang et al. 2020). The SCAP-COPII complex enables Sterol Regulatory Element Binding Proteins (SREBPs) to move through the endoplasmic reticulum to the Golgi, where membrane-bound transcription factor site-1-protease (S1P) and site-2-protease (S2P) enable proteolytic processing that allows SREBPs to enter the nucleus (Yabe et al. 2002; Yang et al. 2002). In the nucleus, SREBP regulate transcription rates, increasing protein expression of proprotein convertase subtilisin/kexin type 9 (PCSK9; Lambert et al. 2006; Seidah et al. 2014). Proprotein convertase subtilisin/kexin type 9 is also referred to as Neural Apoptosis-Regulated Convertase-1 (NARC-1; Horton et al. 2003; Benjannet et al. 2004). PCSK9 binds to low density lipoprotein receptor (LDLR) on the surface of liver cells, resulting in the degradation of LDLR and decreased uptake of cholesterol (Poirier et al. 2008; Seidah et al. 2014). At high cholesterol levels, INSIG1 binds to SCAP, competitively inhibiting the ability of SCAP to bind to COPII (Ouyang et al. 2020). SREBPs are retained in the endoplasmic reticulum rather than being transferred to the Golgi, maintaining levels of cholesterol uptake.
Cholesterol has a variety of roles in organisms, including as a cellular membrane component that helps maintain structure and fluidity, and a precursor for steroid hormones (Sakakura et al. 2001; Horton et al. 2003; Howe et al. 2017). Decreased uptake of cholesterol results in high levels of plasma low-density lipoprotein (LDL) cholesterol. Individuals with high levels of plasma low-density lipoprotein (LDL) cholesterol have departed from lipid homeostasis in maintaining cholesterol levels needed for typical function, and in displaying hypercholesterolemia are at greater risk of cardiovascular events (Lalanne et al. 2005; Lambert et al. 2006).

Events in order:
1. Molecular initiating event: Activation, Pregnane-X receptor, NR1I2 [molecular level]
2. Key event: Decreased, insulin-induced gene 1 (INSIG1) protein activity [cellular level]
3. Key event: Increased, Sterol Regulatory Element Binding Protein 2 (SREBP2) protein expression [cellular level]
4. Key event: Increased, protein expression of proprotein convertase subtilisin/kexin type 9 (PCSK9) [cellular level]
5. Adverse outcome: Increased, plasma low-density lipoprotein (LDL) cholesterol [tissue level]

Causal links:
- Activation, Pregnane-X receptor, NR1I2 -> Decreased, insulin-induced gene 1 (INSIG1) protein activity (adjacent, evidence moderate)
- Decreased, insulin-induced gene 1 (INSIG1) protein activity -> Increased, Sterol Regulatory Element Binding Protein 2 (SREBP2) protein expression (adjacent, evidence high)
- Increased, Sterol Regulatory Element Binding Protein 2 (SREBP2) protein expression -> Increased, protein expression of proprotein convertase subtilisin/kexin type 9 (PCSK9) (adjacent, evidence high)
- Increased, protein expression of proprotein convertase subtilisin/kexin type 9 (PCSK9) -> Increased, plasma low-density lipoprotein (LDL) cholesterol (adjacent, evidence high)

Taxa (evidence): mammals (high)
Life stages: All life stages (moderate)
Sex: Unspecific (high)

Background:
This Adverse Outcome Pathway (AOP) was developed as part of an Environmental Protection Agency effort to represent putative AOPs from peer-reviewed literature which were heretofore unrepresented in the AOP-Wiki. The originating work for this AOP was: Itkonen, A., Hakkola, J., and Rysa, J. 2023. Adverse outcome pathway for pregnane X receptor‑induced Hypercholesterolemia. Archives of Toxicology 97: 2861–2877. This publication, and the work cited within, were used create and support this AOP and its respective KE and KER pages.
The focus of the originating work was to use an AOP framework to investigate the mechanisms linking Pregnane X receptor (PXR) activation to increased plasma low-density lipoprotein (LDL) cholesterol. Itkonen et al. (2023) provided network analysis from a literature search to assess the empirical evidence, biological plausibility and domain of applicability for each developed key event and key event relationship. Available evidence provided support of mechanisms for increased plasma low-density lipoprotein (LDL) cholesterol through multiple pathways, including: 1. Increased, cholesterol synthesis enzymes; 2. Increased, protein expression of proprotein convertase subtilisin/kexin type 9 (PCSK9). In this AOP, we focus on the pathway through Increased, protein expression of proprotein convertase subtilisin/kexin type 9 (PCSK9). Empirical studies were primarily from laboratory rodents and humans.

Development strategy:
The originating authors conducted a literature search to develop a database of publications categorized by discipline or field of study: toxicology, epidemiology, exposure, and gene-environment interaction. The literature search relied on standard search engines such as Web of Science and Google Scholar, and the search strategy focused on mechanisms linking PXR activation to increased level of plasma LDL cholesterol in organisms. The originating authors reviewed references from individual citations to identify additional studies not captured through the literature search itself. They then included all relevant publications through 2023.
The scope of the aforementioned EPA project was limited to re-representing the AOP(s) as presented in the originating publication. The literature used to support this AOP and its constituent pages began with the originating publication and followed to the primary, secondary, and tertiary works cited therein. KE and KER page creation and re-use was determined using Handbook principles where page re-use was preferred.

Overall assessment:
1. Support for Biological Plausibility of Key Event Relationships: Is there a mechanistic relationship between KEup and KEdown consistent with established biological knowledge?
Key Event Relationship (KER) | Level of Support Strong = Extensive understanding of the KER based on extensive previous documentation and broad acceptance. Moderate = Support of the relationship based on empirical studies, with some uncertainty of the direction of the response (decreased or increased) and the mechanism.
Relationship 3365: Activation Pregnane-X receptor, NR1I2 leads to Decreased, INSIG1 protein activity | Moderate support. The relationship between activation of pregnane-X receptor and INSIG1 protein activity is broadly accepted in humans and laboratory mammals, but there are some empirical studies where activation of Pregnane-X receptor leads to increased INSIG protein activity, the opposite direction from the mechanism of the AOP. Destabilization of the INSIG1 protein has been the suggested mechanism (Karpale et al. 2021; Itkonen et al. 2023).
Relationship 3366: Decreased, INSIG1 protein activity leads to Increased, SREBP2 protein expression | Strong support. The relationship between decreased INSIG protein activity and increased SREBP2 protein expression is broadly accepted and supported among humans and laboratory mammal data.
Relationship 3388: Increased, SREBP2 protein expression leads to Increased, PCSK9 protein expression | Strong support. The relationship between increased SREBP2 protein expression and increased PCSK9 protein expression is broadly accepted and supported among humans and laboratory mammal data.
Relationship 3389: Increased, PCSK9 protein expression leads to Increased, plasma LDL cholesterol | Strong support. The relationship between increased PCSK9 protein expression and increased plasma LDL cholesterol is broadly accepted and supported among humans and laboratory mammal data.
Overall | Moderate to strong support. Extensive understanding of the relationships between events from empirical studies from humans and laboratory mammals, with some inconsistency of the direction of the response in INSIG1 protein activity from Pregnane-X receptor activation.

Domain of applicability:
Life Stage: All life stages.
Sex: Applies to both males and females.
Taxonomic: Primarily studied in humans and laboratory rodents.

Essentiality of the key events:
2. Essentiality of Key Events: Are downstream KEs and/or the AO prevented if an upstream KE is blocked?
Key Event (KE) | Level of Support Strong = Direct evidence from specifically designed experimental studies illustrating essentiality and direct relationship between key events. Moderate = Indirect evidence from experimental studies inferring essentiality of relationship between key events due to difficulty in directly measuring at least one of key events, or some question of the direction of the response (decreased or increased).
KE 239 Activation Pregnane-X receptor, NR1I2 | Moderate support. Activation of Pregnane-X receptor is linked to INSIG1 protein uptake, but there are some empirical studies where activation of Pregnane-X receptor leads to increased INSIG protein activity, the opposite direction from the mechanism of the AOP. Evidence is available from toxicant, diet, and gene-knockout studies measuring gene expression and protein levels. Best evidence for essentiality of activation of Pregnane-X receptor is in toxicant and diet studies leading to decreased INSIG1 activity, with normal INSIG1 activity in the absence of stressor. Additional studies examining the conditions required for INSIG1 protein stability, and the relationship between INSIG1 gene and protein levels in the presence/absence of stressors, would be beneficial.
KE 2268 Decreased, INSIG1 protein activity | Strong support. Decreased INSIG 1 protein activity is linked to increased SREBP2 protein expression. Evidence is available from gene-knockout, gene transfection, and diet studies measuring gene expression and protein levels. Best evidence for essentiality of INSIG1 protein is in gene and diet studies showing INSIG1 protein levels and SREBP2 protein levels in the endoplasmic reticulum and nucleus, as inactive SREBP2 is known to be bound to the endoplasmic reticulum, and needs to be transferred to the Golgi by escort proteins for activation to regulate downstream loci. High levels of INSIG1 protein have been established to bind to SREBP cleavage-activating protein (SCAP) and promote retention of inactive SREBP2 in the endoplasmic reticulum; low levels of INSIG1 protein allow SCAP to bind to SREBP2 and increase transfer rates to the Golgi.
KE 2269 Increased, SREBP2 protein expression | Strong support. Increased SREBP2 protein activity is linked to increased PCSK9 protein expression. Evidence is available from gene-knockout, gene transfection, and diet studies measuring gene expression and protein levels. Best evidence for essentiality of SREBP2 protein is in studies showing that SREBP2 proteins binds to the promoter site of PCSK9 protein expression to activate transcription, in gene knock-out studies where decreased SREBP2 protein expression led to decreased PCSK9 protein expression, and in gene overexpression studies where decreased SREBP2 protein expression led to decreased PCSK9 protein expression.
KE 2276 Increased, PCSK9 protein expression | Strong support. Increased PCSK9 protein expression is linked to increased plasma LDL cholesterol. Evidence is available from gene-knockout, gene transfection, and diet studies measuring protein levels. Best evidence for essentiality of PCSK9 protein expression are studies showing that increases in PCSK9 protein expression lead to increased plasma LDL cholesterol. However, increased plasma LDL cholesterol can be caused by additional mechanisms, including increased intake of cholesterol in diet, increased cholesterol synthesis, and decreased efflux and excretion.
KE 2271 Increased, plasma LDL cholesterol | This is the final event of the AOP.
Overall | Moderate to strong support. Direct evidence from empirical studies from laboratory mammals and human cell lines for most key events, with more inferential evidence for events occurring in cells and tissues.

Weight of evidence:
3. Empirical Support for Key Event Relationship: Does empirical evidence support that a change in KEup leads to an appropriate change in KEdown?
Key Event Relationship (KER) | Level of Support Strong = Experimental evidence from exposure to toxicant shows consistent change in both events across taxa and study conditions. Moderate = Support of the relationship based on empirical studies, with some uncertainty of the direction of the response (decreased or increased).
Relationship 3365: Activation Pregnane-X receptor, NR1I2 leads to Decreased, INSIG1 protein activity | Moderate support. Activation of Pregnane-X receptor leads to decreased INSIG1 protein activity from toxicant, diet, and gene-knockout studies. Some studies show activation of Pregnane-X receptor leads to an increase in INSIG1 protein activity, the opposite direction from the mechanism of the AOP. Activation of Pregnane-X receptor occurred earlier in the time-course of exposure than decreased INSIG1 protein activity, and the concentrations that activated Pregnane-X receptor were equal to or lower than the concentrations that decreased INSIG1 protein activity. Therefore, the data support a causal relationship.
Relationship 3366: Decreased, INSIG1 protein activity leads to Increased, SREBP2 protein expression | Strong support. Decreased INSIG1 protein activity leads to increased SREBP2 protein expression from gene-knockout, gene transfection, and diet studies. Decreased INSIG1 protein activity occurred earlier in the time-course of exposure than increased SREBP2 protein expression, and the concentrations that decreased INSIG1 protein activity were equal to or lower than the concentrations that increased SREBP2 protein expression. Therefore, the data support a causal relationship.
Relationship 3388: Increased, SREBP2 protein expression leads to Increased, PCSK9 protein expression | Strong support. Increased SREBP2 protein expression leads to increased PCSK9 protein expression from gene-knockout, gene transfection, and diet studies. Increased SREBP2 protein expression occurred earlier in the time-course of exposure than increased PCSK9 protein expression, and the concentrations that increased SREBP2 protein expression were equal to or lower than the concentrations that increased PCSK9 protein expression. Therefore, the data support a causal relationship.
Relationship 3389: Increased, PCSK9 protein expression leads to Increased, plasma LDL cholesterol | Strong support. Increased PCSK9 protein expression leads to increased plasma LDL cholesterol from gene-knockout, gene transfection, and diet studies. Increased PCSK9 protein expression occurred earlier in the time-course of exposure than increased plasma LDL cholesterol, and the concentrations that increased PCSK9 protein expression were equal to or lower than the concentrations that increased plasma LDL cholesterol. Therefore, the data support a causal relationship.
Overall | Moderate to strong support. Evidence from empirical studies shows consistent change in both events including frequent testing in lab mammals, with upstream events occurring earlier in the time-course of exposure and at equal or lower concentrations than downstream events, supporting causal relationships. The relationship between Pregnane-X receptor and INSIG 1 protein activity is a possible exception, as there are some studies that show activation of Pregnane-X receptor leads to an increase in INSIG1 protein activity, the opposite direction from the mechanism of the AOP.

Known modulating factors:
Modulating Factor (MF) | Influence or Outcome | KER(s) involved
| |

References:
Benjannet, S., Rhainds, D., Essalmani, R., Mayne, J., Wickham, L., Jin, W., Asselin, M.-C., Hemelin, J., Varret, M., Allrd, D., Trillard, M., Abifadel, M., Tebon, T., Attie, A.D., Rader, D.J., Boileau, C., Brissette, L., Chretien, M., Prat, A., and Seidah, N.G. 2004. NARC-1/PCSK9 and its natural mutants: Zymogen cleavage and effects on the low density lipoprotein (LDL) receptor and LDL cholesterol. The Journal of Biological Chemistry. 279(47): 48865–48875.
Horton, J.D., Shah, N.A., Warrington, J.A., Anderson, N.N., Park, S.W., Brown, M.S., and Goldstein, J.L. 2003. Combined analysis of oligonucleotide microarray data from transgenic and knockout mice identifies direct SREBP target genes. Proceedings of the National Academy of Sciences 100(21): 12027–12032.
Howe, V., Sharpe, L.J., Prabhu, A.V., and Brown, A.J. 2017. New insights into cellular cholesterol acquisition: promoter analysis of human HMGCR and SQLE, two key control enzymes in cholesterol synthesis. Biochim Biophys Acta 1862: 647–657.
Itkonen, A., Hakkola, J., and Rysa, J. 2023. Adverse outcome pathway for pregnane X receptor‑induced Hypercholesterolemia. Archives of Toxicology 97: 2861–2877.
Karpale, M. Karajamaki, A.J., Kummu, O., Gylling, H., Hyotylainen, T., Oresic, M., Tolonen, A., Hautajarvi, H., Savolainen, M.J., Ala-Korpela, M., Hukkanen, J., and Hakkola, J. 2021. Activation of pregnane X receptor induces atherogenic lipids and PCSK9 by a SREBP2-mediated mechanism. British Journal of Pharmacology 178: 2461–2481.
Lalanne, F., Lambert, G., Amar, M.J.A., Chetiveaux, M., Zair, Y., Jarnoux, A.-L., Ouguerram, K., Friburg, J., Seidah, N.G., Brewer, Jr., H.B., Krempf, M., and Costet, P. 2005. Wild-type PCSK9 inhibits LDL clearance but does not affect apoB-containing lipoprotein production in mouse and cultured cells. Journal of Lipid Research 46: 1312–1319.
Lambert, G., Jarnoux, A.-J., Pineau, T., Pape, O., Chetiveaux, M., Laboisse, C., Krempf, M., and Costet, P. 2006. Fasting induces hyperlipidemia in mice overexpressing Proprotein Convertase Subtilisin Kexin Type 9: Lack of modulation of very-low-density lipoprotein hepatic output by the low-density lipoprotein receptor. Endocrinology 147(10): 4985–4995.
Lv, Y., Luo, Y.-Y., Ren, H.-W., Li, C.-J., Xiang, Z.-X., and Luan, Z.L. 2022. The role of pregnane X receptor (PXR) in substance metabolism. Frontiers in Endocrinology 13: 959902.
Ouyang, S., Mo, Z., Sun, S., Yin, K., and Lv, Y. 2020. Emerging role of Insig-1 in lipid metabolism and lipid disorders. Clinica Chimica Acta 508: 206–212.
Poirier, S., Mayer, G., Benjannet, S., Bergeron, E., Marcinkiewicz, J., Nassoury, N., Mayer, H., Nimpf, J., Prat, A., and Seidah, N.G. 2008. The Proprotein Convertase PCSK9 induces the degradation of Low Density Lipoprotein Receptor (LDLR) and Its closest family members VLDLR and ApoER2. The Journal of Biological Chemistry 283(4): 2363-2372.
Sakakura, Y., Shimano, H., Sone, H., Takahashi, A., Inoue, N., Toyshima, H., Suzuki, S. and Yamada, N. 2001. Sterol regulatory element-binding proteins induce an entire pathway of cholesterol synthesis. Biochemical and Biophysical Research Communications 286: 176–183.
Seidah, N.G., Awan, Z., Chretien, M., and Mbikay, M. 2014. PCSK9: A key modulator of cardiovascular health. Circulation Research 114(6): 1022-1036.
Yabe, D., Brown, M.S., and Goldstein, J.L. 2002. Insig-2, a second endoplasmic reticulum protein that binds SCAP and blocks export of sterol regulatory element-binding proteins. Proceedings of the National Academy of Sciences 99(20): 12753–12758.
Yang, T., Espenshade, P.J., Wright, M.E., Yabe, D., Gong, Y., Aebersold, R., Goldstein, J.L., and Brown, M.S. 2002. Crucial step in cholesterol homeostasis: sterols promote binding of SCAP to INSIG-1, a membrane protein that facilitates retention of SREBPs in ER. Cell 110: 489–500.